Coa5 (MGI:MGI:1923428)
GO-CAM causal activity model. Organism: Mus musculus.

Annotated activities:
- Coa5 has no recorded molecular function [no data found: GO_REF:0000015]
Other statements:
- Coa5 (located in mitochondrion) [high throughput direct assay: PMID 18614015]